Organism: Haloferax volcanii (strain ATCC 29605 / DSM 3757 / JCM 8879 / NBRC 14742 / NCIMB 2012 / VKM B-1768 / DS2) (Halobacterium volcanii)

Member: tRNA 2-thiolation protein NcsA, gene ncsA (HVO_0580), UniProt D4GSH6, EC 2.7.7.-
  Function: Required for thiolation of mcm(5)S(2)U at the wobble uridine position of tRNA specific for lysine (tRNA(Lys)). Probably acts by catalyzing adenylation of tRNA, an intermediate required for 2-thiolation. May also act as a sulfurtransferase that transfers sulfur from thiocarboxylated SAMP2 onto the uridine of tRNA at wobble position. Required for cell growth at elevated temperatures.
  Evidence for the pathway: experimental (PMID:24906001)

Pathway: 5-methoxycarbonylmethyl-2-thiouridine-tRNA biosynthesis (trna modification) in Haloferax volcanii (strain ATCC 29605 / DSM 3757 / JCM 8879 / NBRC 14742 / NCIMB 2012 / VKM B-1768 / DS2) (Halobacterium volcanii).
